According
Organism: Homo sapiens
Source: UniProt tissue, tissue

Members (24):
CACNA2D3, CCNE2, CLSTN3, COL4A3, CREB3L4, CYP3A4, EGLN1, GJC3, GLIPR1, GPRC5A, GPRC5B, HJURP, INO80, ITGA11, KLHL31, NUDT10, NUDT11, RNF6, SH2D2A, SLC2A4RG, TXNRD2, UCK2, VANGL1, VSX1